RHEA:82763: 2alpha-hydroxyisomotiol + reduced [NADPH--hemoprotein reductase] + O2 = 2alpha,19beta-dihydroxyisomotiol + oxidized [NADPH--hemoprotein reductase] + H2O + H(+)

Left side:
- 2alpha-hydroxyisomotiol [2α-hydroxyisomotiol]: CHEBI:232472; formula C30H50O2, charge 0; SMILES CC(C)[C@H]1CC[C@@H]2[C@]1(C)CC[C@]1(C)C3=C(CC[C@@]21C)[C@@]1(C)C[C@@H](O)[C@H](O)C(C)(C)[C@@H]1CC3
- reduced [NADPH--hemoprotein reductase]: GENERIC:11964; reactive part FMNH2 (CHEBI:57618)
- O2 [dioxygen]: CHEBI:15379; formula O2, charge 0; SMILES O=O
Right side:
- 2alpha,19beta-dihydroxyisomotiol [2α,19β-dihydroxyisomotiol]: CHEBI:232482; formula C30H50O3, charge 0; SMILES CC(C)[C@H]1C[C@H](O)[C@@H]2[C@]1(C)CC[C@]1(C)C3=C(CC[C@@]21C)[C@@]1(C)C[C@@H](O)[C@H](O)C(C)(C)[C@@H]1CC3
- oxidized [NADPH--hemoprotein reductase]: GENERIC:11965; reactive part FMN (CHEBI:58210)
- H2O [water]: CHEBI:15377; formula H2O, charge 0; SMILES O
- H(+) [hydron]: CHEBI:15378; formula H, charge 1; SMILES [H+]
Reaction SMILES (left to right): [H][C@@]12CC[C@H](C(C)C)[C@@]1(C)CC[C@]1(C)C3=C(CC[C@@]21C)[C@@]1(C)C[C@@H](O)[C@H](O)C(C)(C)[C@]1([H])CC3.CC1=C(C)C=C2C(=C1)NC1=C(NC(=O)NC1=O)N2C[C@H](O)[C@H](O)[C@H](O)COP(=O)([O-])[O-].O=O>>[H][C@@]12[C@@H](O)C[C@H](C(C)C)[C@@]1(C)CC[C@]1(C)C3=C(CC[C@@]21C)[C@@]1(C)C[C@@H](O)[C@H](O)C(C)(C)[C@]1([H])CC3.CC1=C(C)C=C2C(=C1)/N=C1/C(=O)[N-]C(=O)N=C1N2C[C@H](O)[C@H](O)[C@H](O)COP(=O)([O-])[O-].[H]O[H].[H+]
Status: approved, chemically balanced.

Enzymes curated in Swiss-Prot (1 proteins, 1 organisms):
- Humicola fuscoatra (Tomato root rot fungus): fsoE, Cytochrome P450 monooxygenase fsoE (P9WEG9; physiological direction left-to-right; experimental; PMID:38654452)

Literature: PMID:38654452
